Curated chemical-gene interactions, Comparative Toxicogenomics Database
Organism: organism not stated

Interactions in context:
- the compound inhibits the reaction [APP protein alternative form binds to APP protein alternative form] (PMID 25938872)

Effects on cell and tissue processes:
- the compound results in increased negative regulation of amyloid-beta formation (PMID 25938872)

Compound: albiflorin (MeSH C014959)
